MNXR200302: reaction in the MetaNetX namespace

Reaction: diphosphate (MNXM11) + a [SimA NRPS]-intermediate 7 (MNXM1563120) + H(+) (MNXM1) + AMP (MNXM728294) = a [SimA NRPS]-intermediate 6 (MNXM1563119) + sarcosine (MNXM300) + ATP (MNXM3)
Mass and charge balanced.
Compounds:
- diphosphate (MNXM11; chebi:33019), HO7P2, charge -3, SMILES [H]OP(=O)([O-])OP(=O)([O-])[O-]
- a [SimA NRPS]-intermediate 7 (MNXM1563120; metacycM:SimA-Intermediate-7), C54H97N10O16PS*2, charge 0, SMILES [*]N[C@@H](COP(=O)([O-])OCC(C)(C)[C@@H](O)C(=O)NCCC(=O)NCCSC(=O)CN(C)C(=O)[C@H](CC)NC(=O)[C@H]([C@H](O)[C@H](C)C/C=C/C)N(C)C(=O)[C@H](C(C)C)N(C)C(=O)[C@H](CC(C)C)N(C)C(=O)[C@H](CC(C)C)N(C)C(=O)[C@@H](C)[NH3+])C([*])=O
- H(+) (MNXM1; mnx:PROTON), H, charge 1, SMILES [H+]
- AMP (MNXM728294; chebi:456215), C10H12N5O7P, charge -2, SMILES NC1=NC=NC2=C1N=CN2[C@@H]1O[C@H](COP(=O)([O-])[O-])[C@@H](O)[C@H]1O
- a [SimA NRPS]-intermediate 6 (MNXM1563119; metacycM:SimA-Intermediate-6), C51H92N9O15PS*2, charge 0, SMILES [*]N[C@@H](COP(=O)([O-])OCC(C)(C)[C@@H](O)C(=O)NCCC(=O)NCCSC(=O)[C@H](CC)NC(=O)[C@H]([C@H](O)[C@H](C)C/C=C/C)N(C)C(=O)[C@H](C(C)C)N(C)C(=O)[C@H](CC(C)C)N(C)C(=O)[C@H](CC(C)C)N(C)C(=O)[C@@H](C)[NH3+])C([*])=O
- sarcosine (MNXM300; chebi:57433), C3H7NO2, charge 0, SMILES C[NH2+]CC(=O)[O-]
- ATP (MNXM3; chebi:30616), C10H12N5O13P3, charge -4, SMILES NC1=NC=NC2=C1N=CN2[C@@H]1O[C@H](COP(=O)([O-])OP(=O)([O-])OP(=O)([O-])[O-])[C@@H](O)[C@H]1O
EC numbers: 6.2.1

The same reaction in each source database:
- MetaCyc RXN-23801: ATP + sarcosine + a [SimA NRPS]-intermediate 6 => a [SimA NRPS]-intermediate 7 + AMP + diphosphate + H+
